Organism: Clostridium sp. (strain F1)

Member: Endoglucanase C307, gene celC307, UniProt P23340, EC 3.2.1.4
  Endohydrolysis of (1->4)-beta-D-glucosidic linkages in cellulose, lichenin and cereal beta-D-glucans.

Pathway: cellulose degradation (glycan metabolism) in Clostridium sp. (strain F1).
